Glycerolipid metabolism: steps and enzymes across species

Class: Lipid metabolism. Curated in 14 organisms.

Members:
- Diacylglycerol O-acyltransferase 1 (EC 2.3.1.20, 2.3.1.76), 6 proteins: an acyl-CoA + a 1,2-diacyl-sn-glycerol = a triacyl-sn-glycerol + CoA; all-trans-retinol + an acyl-CoA = an all-trans-retinyl ester + CoA; 2-(9Z-octadecenoyl)-glycerol + (9Z)-octadecenoyl-CoA = 1,2-di-(9Z-octadecenoyl)-sn-glycerol + CoA; 1,2-di-(9Z-octadecenoyl)-sn-glycerol + (9Z)-octadecenoyl-CoA = 1,2,3-tri-(9Z-octadecenoyl)-glycerol + CoA; all-trans-retinol + hexadecanoyl-CoA = all-trans-retinyl hexadecanoate + CoA; 1-O-(9Z-octadecenyl)-glycerol + (9Z)-octadecenoyl-CoA = 1-O-(9Z-octadecyl)-3-(9Z-octadecenoyl)-glycerol + CoA; 1-O-(9Z-octadecyl)-3-(9Z-octadecenoyl)-glycerol + (9Z)-octadecenoyl-CoA = 1-O-(9Z-octadecenyl)-2,3-di-(9Z-octadecenoyl)glycerol + CoA; 1-(9Z-octadecenoyl)-glycerol + (9Z)-octadecenoyl-CoA = 1,2-di-(9Z-octadecenoyl)-glycerol + CoA; 1,2-di-(9Z-octadecenoyl)-glycerol + (9Z)-octadecenoate + H(+) = 1,2,3-tri-(9Z-octadecenoyl)-glycerol + H2O; 1-octadecanoyl-2-(5Z,8Z,11Z,14Z-eicosatetraenoyl)-sn-glycerol + (9Z)-octadecenoyl-CoA = 1-octadecanoyl-2-(5Z,8Z,11Z,14Z)-eicosatetraenoyl-3-(9Z)-octadecenoyl-sn-glycerol + CoA; hexadecane-1,2-diol + 2 hexadecanoyl-CoA = 1,2-O,O-dihexadecanoyl-1,2-hexadecanediol + 2 CoA; hexadecane-1,2-diol + hexadecanoyl-CoA = 2-hydroxyhexadecyl hexadecanoate + CoA; 2-(9Z-octadecenoyl)-glycerol + hexadecanoyl-CoA = 1-hexadecanoyl-2-(9Z-octadecenoyl)-sn-glycerol + CoA; 1,2-di-(9Z-octadecenoyl)-sn-glycerol + hexadecanoyl-CoA = 1,2-di-(9Z)-octadecenoyl-3-hexadecanoyl-sn-glycerol + CoA; hexadecan-1-ol + hexadecanoyl-CoA = hexadecyl hexadecanoate + CoA; 13-cis-retinol + hexadecanoyl-CoA = 13-cis-retinyl hexadecanoate + CoA; 1,3-di-(9Z-octadecenoyl)-glycerol + (9Z)-octadecenoyl-CoA = 1,2,3-tri-(9Z-octadecenoyl)-glycerol + CoA; 2,3-di-(9Z)-octadecenoyl-sn-glycerol + (9Z)-octadecenoyl-CoA = 1,2,3-tri-(9Z-octadecenoyl)-glycerol + CoA
- Diacylglycerol kinase alpha (EC 2.7.1.107, 2.7.1.93), 5 proteins: a 1,2-diacyl-sn-glycerol + ATP = a 1,2-diacyl-sn-glycero-3-phosphate + ADP + H(+); a 1-O-alkyl-sn-glycerol + ATP = a 1-O-alkyl-sn-glycero-3-phosphate + ADP + H(+); 1-O-alkyl-2-acyl-sn-glycerol + ATP = 1-O-alkyl-2-acyl-sn-glycero-3-phosphate + ADP + H(+); 1,2-dihexadecanoyl-sn-glycerol + ATP = 1,2-dihexadecanoyl-sn-glycero-3-phosphate + ADP + H(+); 1-hexadecanoyl-2-(9Z-octadecenoyl)-sn-glycerol + ATP = 1-hexadecanoyl-2-(9Z-octadecenoyl)-sn-glycero-3-phosphate + ADP + H(+); 2-(9Z-octadecenoyl)-glycerol + ATP = 2-(9Z-octadecenoyl)-sn-glycero-3-phosphate + ADP + H(+); 1,2-di-(9Z-octadecenoyl)-sn-glycerol + ATP = 1,2-di-(9Z-octadecenoyl)-sn-glycero-3-phosphate + ADP + H(+); 1-octadecanoyl-2-(5Z,8Z,11Z,14Z-eicosatetraenoyl)-sn-glycerol + ATP = 1-octadecanoyl-2-(5Z,8Z,11Z,14Z-eicosatetraenoyl)-sn-glycero-3-phosphate + ADP + H(+); 1,2-didecanoyl-sn-glycerol + ATP = 1,2-didecanoyl-sn-glycero-3-phosphate + ADP + H(+); 1-O-hexadecyl-2-acetyl-sn-glycerol + ATP = 1-O-hexadecyl-2-acetyl-sn-glycero-3-phosphate + ADP + H(+); 1-O-hexadecyl-2-(5Z,8Z,11Z,14Z-eicosatetraenoyl)-sn-glycerol + ATP = 1-O-hexadecyl-2-(5Z,8Z,11Z,14Z-eicosatetraenoyl)-sn-glycero-3-phosphate + ADP + H(+); 1-O-hexadecyl-2-(9Z-octadecenoyl)-sn-glycerol + ATP = 1-O-hexadecyl-2-(9Z-octadecenoyl)-sn-glycero-3-phosphate + ADP + H(+); 1-O-hexadecyl-sn-glycerol + ATP = 1-O-hexadecyl-sn-glycero-3-phosphate + ADP + H(+)
- Acylglycerol kinase, mitochondrial (EC 2.7.1.107, 2.7.1.138, 2.7.1.94), 5 proteins: a monoacylglycerol + ATP = a monoacyl-sn-glycero-3-phosphate + ADP + H(+); a 1,2-diacyl-sn-glycerol + ATP = a 1,2-diacyl-sn-glycero-3-phosphate + ADP + H(+); an N-acylsphing-4-enine + ATP = an N-acylsphing-4-enine 1-phosphate + ADP + H(+); 1-(9Z-octadecenoyl)-sn-glycerol + ATP = 1-(9Z-octadecenoyl)-sn-glycero-3-phosphate + ADP + H(+); 1,2-di-(9Z-octadecenoyl)-sn-glycerol + ATP = 1,2-di-(9Z-octadecenoyl)-sn-glycero-3-phosphate + ADP + H(+); a 1-acyl-sn-glycerol + ATP = a 1-acyl-sn-glycero-3-phosphate + ADP + H(+); 1-hexadecanoyl-sn-glycerol + ATP = 1-hexadecanoyl-sn-glycero-3-phosphate + ADP + H(+); a 2-acylglycerol + ATP = a 2-acyl-sn-glycerol 3-phosphate + ADP + H(+); 2-(5Z,8Z,11Z,14Z-eicosatetraenoyl)-glycerol + ATP = 2-(5Z,8Z,11Z,14Z-eicosatetraenoyl)-sn-glycero-3-phosphate + ADP + H(+); 1-(5Z,8Z,11Z,14Z-eicosatetraenoyl)-sn-glycerol + ATP = 1-(5Z,8Z,11Z,14Z-eicosatetraenoyl)-sn-glycero-3-phosphate + ADP + H(+); N-(hexanoyl)sphing-4-enine + ATP = N-hexanoylsphing-4-enine 1-phosphate + ADP + H(+)
- Diacylglycerol kinase beta (EC 2.7.1.107), 3 proteins: a 1,2-diacyl-sn-glycerol + ATP = a 1,2-diacyl-sn-glycero-3-phosphate + ADP + H(+); 1-octadecanoyl-2-(9Z,12Z)-octadecadienoyl-sn-glycerol + ATP = 1-octadecanoyl-2-(9Z,12Z-octadecadienoyl)-sn-glycero-3-phosphate + ADP + H(+); 1-octadecanoyl-2-(5Z,8Z,11Z,14Z-eicosatetraenoyl)-sn-glycerol + ATP = 1-octadecanoyl-2-(5Z,8Z,11Z,14Z-eicosatetraenoyl)-sn-glycero-3-phosphate + ADP + H(+); 1,2-di-(9Z-octadecenoyl)-sn-glycerol + ATP = 1,2-di-(9Z-octadecenoyl)-sn-glycero-3-phosphate + ADP + H(+); 1,2-didecanoyl-sn-glycerol + ATP = 1,2-didecanoyl-sn-glycero-3-phosphate + ADP + H(+)
- Diacylglycerol kinase eta (EC 2.7.1.107), 3 proteins: a 1,2-diacyl-sn-glycerol + ATP = a 1,2-diacyl-sn-glycero-3-phosphate + ADP + H(+); 1,2-di-(9Z-octadecenoyl)-sn-glycerol + ATP = 1,2-di-(9Z-octadecenoyl)-sn-glycero-3-phosphate + ADP + H(+)
- Diacylglycerol kinase theta (EC 2.7.1.107, 2.7.1.93), 3 proteins: a 1,2-diacyl-sn-glycerol + ATP = a 1,2-diacyl-sn-glycero-3-phosphate + ADP + H(+); a 1-O-alkyl-sn-glycerol + ATP = a 1-O-alkyl-sn-glycero-3-phosphate + ADP + H(+); 1-O-alkyl-2-acyl-sn-glycerol + ATP = 1-O-alkyl-2-acyl-sn-glycero-3-phosphate + ADP + H(+); 1,2-di-(9Z-octadecenoyl)-sn-glycerol + ATP = 1,2-di-(9Z-octadecenoyl)-sn-glycero-3-phosphate + ADP + H(+); 1-O-hexadecyl-sn-glycerol + ATP = 1-O-hexadecyl-sn-glycero-3-phosphate + ADP + H(+); 1-O-hexadecyl-2-acetyl-sn-glycerol + ATP = 1-O-hexadecyl-2-acetyl-sn-glycero-3-phosphate + ADP + H(+); 1-octadecanoyl-2-(5Z,8Z,11Z,14Z-eicosatetraenoyl)-sn-glycerol + ATP = 1-octadecanoyl-2-(5Z,8Z,11Z,14Z-eicosatetraenoyl)-sn-glycero-3-phosphate + ADP + H(+)
- Diacylglycerol kinase zeta (EC 2.7.1.107, 2.7.1.93), 3 proteins: a 1,2-diacyl-sn-glycerol + ATP = a 1,2-diacyl-sn-glycero-3-phosphate + ADP + H(+); a 1-O-alkyl-sn-glycerol + ATP = a 1-O-alkyl-sn-glycero-3-phosphate + ADP + H(+); 1-O-alkyl-2-acyl-sn-glycerol + ATP = 1-O-alkyl-2-acyl-sn-glycero-3-phosphate + ADP + H(+); 1,2-didecanoyl-sn-glycerol + ATP = 1,2-didecanoyl-sn-glycero-3-phosphate + ADP + H(+); 1,2-ditetradecanoyl-sn-glycerol + ATP = 1,2-ditetradecanoyl-sn-glycero-3-phosphate + ADP + H(+); 1-hexadecanoyl-2-(9Z-octadecenoyl)-sn-glycerol + ATP = 1-hexadecanoyl-2-(9Z-octadecenoyl)-sn-glycero-3-phosphate + ADP + H(+); 1-hexadecanoyl-2-(5Z,8Z,11Z,14Z-eicosatetraenoyl)-sn-glycerol + ATP = 1-hexadecanoyl-2-(5Z,8Z,11Z,14Z-eicosatetraenoyl)-sn-glycero-3-phosphate + ADP + H(+); 1-octadecanoyl-2-(9Z-octadecenoyl)-sn-glycerol + ATP = 1-octadecanoyl-2-(9Z-octadecenoyl)-sn-glycero-3-phosphate + ADP + H(+); 1-octadecanoyl-2-(5Z,8Z,11Z,14Z-eicosatetraenoyl)-sn-glycerol + ATP = 1-octadecanoyl-2-(5Z,8Z,11Z,14Z-eicosatetraenoyl)-sn-glycero-3-phosphate + ADP + H(+); 1-octadecanoyl-2-(4Z,7Z,10Z,13Z,16Z,19Z-docosahexaenoyl)-sn-glycerol + ATP = 1-octadecanoyl-2-(4Z,7Z,10Z,13Z,16Z,19Z-docosahexaenoyl)-sn-glycero-3-phosphate + ADP + H(+); 1,2-di-(9Z-octadecenoyl)-sn-glycerol + ATP = 1,2-di-(9Z-octadecenoyl)-sn-glycero-3-phosphate + ADP + H(+); 1-(9Z-octadecenoyl)-2-hexadecanoyl-sn-glycerol + ATP = 1-(9Z)-octadecenoyl-2-hexadecanoyl-sn-glycero-3-phosphate + ADP + H(+); 1-eicosanoyl-2-(5Z,8Z,11Z,14Z)-eicosatetraenoyl-sn-glycerol + ATP = 1-eicosanoyl-2-(5Z,8Z,11Z,14Z)-eicosatetraenoyl-sn-glycero-3-phosphate + ADP + H(+); 1,2-di-(5Z,8Z,11Z,14Z)-eicosatetraenoyl-sn-glycerol + ATP = 1,2-di-(5Z,8Z,11Z,14Z)-eicosatetraenoyl-sn-glycero-3-phosphate + ADP + H(+); 1-O-hexadecyl-2-acetyl-sn-glycerol + ATP = 1-O-hexadecyl-2-acetyl-sn-glycero-3-phosphate + ADP + H(+); 1-O-hexadecyl-2-(5Z,8Z,11Z,14Z-eicosatetraenoyl)-sn-glycerol + ATP = 1-O-hexadecyl-2-(5Z,8Z,11Z,14Z-eicosatetraenoyl)-sn-glycero-3-phosphate + ADP + H(+); 1-O-hexadecyl-2-(9Z-octadecenoyl)-sn-glycerol + ATP = 1-O-hexadecyl-2-(9Z-octadecenoyl)-sn-glycero-3-phosphate + ADP + H(+); 1-O-hexadecyl-sn-glycerol + ATP = 1-O-hexadecyl-sn-glycero-3-phosphate + ADP + H(+)
- Diacylglycerol kinase iota (EC 2.7.1.107), 3 proteins: a 1,2-diacyl-sn-glycerol + ATP = a 1,2-diacyl-sn-glycero-3-phosphate + ADP + H(+); 1,2-di-(9Z-octadecenoyl)-sn-glycerol + ATP = 1,2-di-(9Z-octadecenoyl)-sn-glycero-3-phosphate + ADP + H(+); 1-octadecanoyl-2-(5Z,8Z,11Z,14Z-eicosatetraenoyl)-sn-glycerol + ATP = 1-octadecanoyl-2-(5Z,8Z,11Z,14Z-eicosatetraenoyl)-sn-glycero-3-phosphate + ADP + H(+); 1-octadecanoyl-2-(9Z,12Z)-octadecadienoyl-sn-glycerol + ATP = 1-octadecanoyl-2-(9Z,12Z-octadecadienoyl)-sn-glycero-3-phosphate + ADP + H(+)
- Diacylglycerol kinase gamma (EC 2.7.1.107), 3 proteins: a 1,2-diacyl-sn-glycerol + ATP = a 1,2-diacyl-sn-glycero-3-phosphate + ADP + H(+); 1,2-didecanoyl-sn-glycerol + ATP = 1,2-didecanoyl-sn-glycero-3-phosphate + ADP + H(+); 1,2-di-(9Z-octadecenoyl)-sn-glycerol + ATP = 1,2-di-(9Z-octadecenoyl)-sn-glycero-3-phosphate + ADP + H(+); 1-octadecanoyl-2-(9Z,12Z)-octadecadienoyl-sn-glycerol + ATP = 1-octadecanoyl-2-(9Z,12Z-octadecadienoyl)-sn-glycero-3-phosphate + ADP + H(+); 1-octadecanoyl-2-(5Z,8Z,11Z,14Z-eicosatetraenoyl)-sn-glycerol + ATP = 1-octadecanoyl-2-(5Z,8Z,11Z,14Z-eicosatetraenoyl)-sn-glycero-3-phosphate + ADP + H(+)
- Diacylglycerol kinase delta (EC 2.7.1.107), 2 proteins: a 1,2-diacyl-sn-glycerol + ATP = a 1,2-diacyl-sn-glycero-3-phosphate + ADP + H(+); 1,2-di-(9Z-octadecenoyl)-sn-glycerol + ATP = 1,2-di-(9Z-octadecenoyl)-sn-glycero-3-phosphate + ADP + H(+); 1-octadecanoyl-2-(5Z,8Z,11Z,14Z-eicosatetraenoyl)-sn-glycerol + ATP = 1-octadecanoyl-2-(5Z,8Z,11Z,14Z-eicosatetraenoyl)-sn-glycero-3-phosphate + ADP + H(+)
- Diacylglycerol kinase epsilon (EC 2.7.1.107), 2 proteins: a 1,2-diacyl-sn-glycerol + ATP = a 1,2-diacyl-sn-glycero-3-phosphate + ADP + H(+); 1-hexadecanoyl-2-(5Z,8Z,11Z,14Z-eicosatetraenoyl)-sn-glycerol + ATP = 1-hexadecanoyl-2-(5Z,8Z,11Z,14Z-eicosatetraenoyl)-sn-glycero-3-phosphate + ADP + H(+); 1-octadecanoyl-2-(5Z,8Z,11Z,14Z-eicosatetraenoyl)-sn-glycerol + ATP = 1-octadecanoyl-2-(5Z,8Z,11Z,14Z-eicosatetraenoyl)-sn-glycero-3-phosphate + ADP + H(+); 1-eicosanoyl-2-(5Z,8Z,11Z,14Z)-eicosatetraenoyl-sn-glycerol + ATP = 1-eicosanoyl-2-(5Z,8Z,11Z,14Z)-eicosatetraenoyl-sn-glycero-3-phosphate + ADP + H(+); 1,2-di-(5Z,8Z,11Z,14Z)-eicosatetraenoyl-sn-glycerol + ATP = 1,2-di-(5Z,8Z,11Z,14Z)-eicosatetraenoyl-sn-glycero-3-phosphate + ADP + H(+); 1-octadecanoyl-2-(9Z,12Z)-octadecadienoyl-sn-glycerol + ATP = 1-octadecanoyl-2-(9Z,12Z-octadecadienoyl)-sn-glycero-3-phosphate + ADP + H(+); 1,2-di-(9Z,12Z-octadecadienoyl)-sn-glycerol + ATP = 1,2-di-(9Z,12Z-octadecadienoyl)-sn-glycero-3-phosphate + ADP + H(+); 1,2-di-(9Z-octadecenoyl)-sn-glycerol + ATP = 1,2-di-(9Z-octadecenoyl)-sn-glycero-3-phosphate + ADP + H(+)
- Glycerol-3-phosphate acyltransferase RAM2 (EC 2.3.1.15), 2 proteins: sn-glycerol 3-phosphate + an acyl-CoA = a 1-acyl-sn-glycero-3-phosphate + CoA
- Diacylglycerol kinase kappa (EC 2.7.1.107), 1 protein: a 1,2-diacyl-sn-glycerol + ATP = a 1,2-diacyl-sn-glycero-3-phosphate + ADP + H(+); 1,2-di-(9Z-octadecenoyl)-sn-glycerol + ATP = 1,2-di-(9Z-octadecenoyl)-sn-glycero-3-phosphate + ADP + H(+)
- Diacylglycerol kinase A (EC 2.7.1.107), 1 protein: a 1,2-diacyl-sn-glycerol + ATP = a 1,2-diacyl-sn-glycero-3-phosphate + ADP + H(+)
- Triacylglycerol lipase 1 (EC 3.1.1.3), 1 protein: a triacylglycerol + H2O = a diacylglycerol + a fatty acid + H(+); 1,2,3-tributanoylglycerol + H2O = dibutanoylglycerol + butanoate + H(+); 1,2,3-trioctanoylglycerol + H2O = dioctanoylglycerol + octanoate + H(+)
